ATP + Pyruvic acid + CO2 + H2O = ADP + Oxaloacetic acid + Orthophosphate ( Alanine,Aspartic acid and Asparagine metabolism )

Organism: Homo sapiens
Source: INOH (Pathway Commons 12) MI0034890

Steps:

(1) Ligation
Equation: ATP + CO2 + Pyruvic acid + H2O <=> Oxaloacetic acid + ADP + Orthophosphate
Location: cell
Enzyme or catalyst: PC
Follows, from another pathway: 2-Oxo-glutaric acid + L-Aspartic acid = L-Glutamic acid + Oxaloacetic acid ( Alanine,Aspartic acid and Asparagine metabolism ); L-Alanine + 2-Oxo-glutaric acid = Pyruvic acid + L-Glutamic acid ( Alanine,Aspartic acid and Asparagine metabolism ); L-Alanine + Glyoxylic acid = Pyruvic acid + Glycine ( Alanine,Aspartic acid and Asparagine metabolism )

Genes (1): PC